Ortholog: Autographiviridae single-stranded DNA-binding protein
KEGG ortholog K25280
Symbol: gp2.5, ssb

## Pathways
- Viral replication (map03240)

## Functional classification
- KEGG Orthology (KO) > Brite Hierarchies > Viral protein families > Viral proteins
- Viral proteins > dsDNA viruses (phages) > Escherichia phage

## References
- Kim YT et al. Purification and characterization of the bacteriophage T7 gene 2.5 protein. A single-stranded DNA-binding protein. J Biol Chem 267:15022-31 (1992) PMID:1634538
